Pathway figure: Detailed biosynthetic pathway for tryptophan biosynthesis
Paper: Functional analysis of aromatic biosynthetic pathways in Pseudomonas putida KT2440. M. Antonia Molina‐Henares, et al. Microb Biotechnol. 2009 Jan;2(1):91-100. PMC3815424, F2

Caption: Detailed biosynthetic pathway for tryptophan biosynthesis. Details are as in the legend for .
